Hepacam: innate immunity interactions
Curated in InnateDB. Organism: Mus musculus.

Hepacam (GlialCAM) physically associates with Cfp (Properdin) (physical association). unspecified method, PMID 18203261
Hepacam (GlialCAM) physically associates with Mbl2 (physical association). unspecified method, PMID 18203261